TFIP11: innate immunity interactions
Curated in InnateDB. Organism: Homo sapiens.

- ATP5O interacts with TFIP11 (physical association). two hybrid, PMID 25416956